Myo-inositol biosynthesis in Cryptococcus neoformans (strain H99 / ATCC 208821 / CBS 10515 / FGSC 9487) (Cryptococcus neoformans var. grubii serotype A)

Class: Polyol metabolism

Sub-pathway: myo-inositol from D-glucose 6-phosphate
Step 1 of 2: Inositol-3-phosphate synthase, gene INO1, UniProt J9VYL3, EC 5.5.1.4
  D-glucose 6-phosphate = 1D-myo-inositol 3-phosphate [RHEA:10716] PMID:21398509
  Cofactors: NAD(+)
  Location: Cytoplasm
  Evidence for the pathway: curator inference
